Type: complex
Organism: Homo sapiens

Targets:
[this complex] up-regulates the quantity of pyruvate (small molecule) by relocalization. PMID 35278701

Regulator: Mitochondrial pyruvate carrier complex, testis variant
Identifier: SIGNOR-C645
Members: MPC1L, MPC2